Organism: Homo sapiens

Ligands in cell-cell communication lists:
1. CALCA (Calcitonin gene-related peptide 1): listed by ICELLNET (via LIANA), LIANA consensus
2. ADM (Pro-adrenomedullin): listed by ICELLNET v2; PMID 9620797
3. IAPP (Islet amyloid polypeptide): listed by ICELLNET v2; PMID 25409149, 15361343

Receptor: CALCRL+RAMP3